Reaction catalysed:
- D-altritol + NAD(+) = keto-D-tagatose + NADH + H(+)
Rhea reactions: D-altritol + NAD(+) = keto-D-tagatose + NADH + H(+) (RHEA:51708)
Cofactors recorded on its proteins: Zn(2+) (1)
Pathways recorded on its proteins:
- Carbohydrate metabolism (1)

Swiss-Prot proteins (1 in 1 organisms):
- Agrobacterium fabrum (strain C58 / ATCC 33970) (Agrobacterium tumefaciens (strain C58)): Atu3163 (A9CES3)

This is EC 1.1.1.407, D-altritol 5-dehydrogenase.
Class: Oxidoreductases (EC 1.-.-.-) > Acting on the CH-OH group of donors (EC 1.1.-.-) > With NAD(+) or NADP(+) as acceptor (EC 1.1.1.-)
Comments:
- The enzyme, characterized in Agrobacterium fabrum C58, also has low activity with D-mannitol and D-arabitol.
- It is part of a D-altritol degradation pathway.
